Organism: Talaromyces stipitatus (strain ATCC 10500 / CBS 375.48 / QM 6759 / NRRL 1006) (Penicillium stipitatum)

Sub-pathway: 3,4-dihydroxybenzoate from 3-dehydroquinate
Step 1 of 2: Catabolic 3-dehydroquinase, gene qutE, UniProt P0CI61, EC 4.2.1.10
  3-dehydroquinate = 3-dehydroshikimate + H2O [RHEA:21096]
  Evidence for the pathway: by sequence model

Pathway: 3,4-dihydroxybenzoate biosynthesis (aromatic compound metabolism) in Talaromyces stipitatus (strain ATCC 10500 / CBS 375.48 / QM 6759 / NRRL 1006) (Penicillium stipitatum).
